# lysosomal alpha-glucosidase
KEGG ortholog K12316
Symbol: GAA
EC: 3.2.1.20

[Reactions catalysed]
* Maltose + H2O <=> 2 D-Glucose (R00028)
* Sucrose + H2O <=> D-Fructose + D-Glucose (R00801)
* Sucrose + H2O <=> beta-D-Fructose + alpha-D-Glucose (R00802)

[Pathways]
* Galactose metabolism (map00052)
* Starch and sucrose metabolism (map00500)
* Metabolic pathways (map01100)
* Biosynthesis of secondary metabolites (map01110)
* Lysosome (map04142)

[Diseases]
* Glycogen storage disease (H00069)
* Muscle glycogen storage disease (H01762)
* Glycogen storage disease type II (H01940)

[Functional classification]
* KEGG Orthology (KO) > Brite Hierarchies > Protein families: signaling and cellular processes > Exosome
* Enzymes > 3. Hydrolases > 3.2  Glycosylases > 3.2.1  Glycosidases, i.e. enzymes that hydrolyse O- and S-glycosyl compounds > 3.2.1.20  alpha-glucosidase
* Exosome > Exosomal proteins > Exosomal proteins of other body fluids (saliva and urine)

[Genes in model organisms]
* Homo sapiens (human): GAA
* Mus musculus (house mouse): Gaa
* Rattus norvegicus (rat): Gaa
* Danio rerio (zebrafish): gaa, gaa2

[Cross-references]
* GO: 0004558
* CAZy: GH31

[References]
* Maga JA et al. Glycosylation-independent lysosomal targeting of acid alpha-glucosidase enhances muscle glycogen clearance in pompe mice. J Biol Chem 288:1428-38 (2013) doi:10.1074/jbc.M112.438663
* Esmer C et al. A novel homozygous mutation at the GAA gene in Mexicans with early-onset Pompe disease. Acta Myol 32:95-9 (2013)
